Pathway figure: FcGRIIIb signaling to induce neutrophil extracellular trap (NET) formation
Paper: Fcγ Receptor Heterogeneity in Leukocyte Functional Responses. Carlos Rosales. Front Immunol. 2017;8:280. PMC5357773, F6
Automatic matches of the figure's words to Homo sapiens gene names (unchecked): SYK, MAP3K7, NR2C2, MAP2K7, MAP2K1, MAP2K2, EPHB2, MAPK1, MAPK3, PRRT2, PRKCA, PRKCB, PRKCD, PRKCE, PRKCG, PRKCH, PRKCI, PRKCQ, PRKCZ, PRKD3, DECR1, SPINK5

Caption: Model for FcγRIIIb signaling to induce neutrophil extracellular trap (NET) formation. In human neutrophils (PMN), crosslinking FcγRIIIb results in activation of Syk (spleen tyrosine kinase) and TAK1 (transforming growth factor-β-activated kinase 1). These kinases lead to activation of PKC (protein kinase C) and the MEK/ERK signaling pathway to generate the production of reactive oxygen species via NADPH oxidase and to induce NETs formation. The question marks indicate that the mechanism for FcγRIIIb-induced Syk activation is not known, and that it is not clear whether TAK1 functions upstream of PKC. Model based on Alemán et al. ().
